5-phospho-alpha-D-ribose 1-diphosphate biosynthesis in Photorhabdus laumondii subsp. laumondii (strain DSM 15139 / CIP 105565 / TT01) (Photorhabdus luminescens subsp. laumondii)

Class: Metabolic intermediate biosynthesis

Sub-pathway: 5-phospho-alpha-D-ribose 1-diphosphate from D-ribose 5-phosphate (route I)
Step 1 of 1: Ribose-phosphate pyrophosphokinase, gene prs (plu2066), UniProt Q7N590, EC 2.7.6.1
  D-ribose 5-phosphate + ATP = 5-phospho-alpha-D-ribose 1-diphosphate + AMP + H(+) [RHEA:15609]
  Cofactors: Mg(2+)
  Location: Cytoplasm
  Function: Involved in the biosynthesis of the central metabolite phospho-alpha-D-ribosyl-1-pyrophosphate (PRPP) via the transfer of pyrophosphoryl group from ATP to 1-hydroxyl of ribose-5-phosphate (Rib-5-P).
  Evidence for the pathway: by sequence model
